Pathway figure: Adaptation to Endoplasmic Reticulum Stress in Candida albicans Relies on the Activity of the Hog1 Mitogen-Activated Protein Kinase
Paper: Adaptation to Endoplasmic Reticulum Stress in Candida albicans Relies on the Activity of the Hog1 Mitogen-Activated Protein Kinase. Farha Husain, et al. Front Microbiol. 2021;12:794855. PMC8770855, F7
Text mining of the figure suggests these Homo sapiens genes: RELB, ERN1, HCN2, TRIM3, BUB1B, MAPK1, MAPK3, MAPK11, MAPK12, MAPK13, MAPK14, MAPK8, MAPK9, MAPK10

Caption: Model depicting cellular responses during ER stress. Early (initial) exposure to ER stress initiates the autophosphorylation of Ire1, leading to the activation of its ribonuclease (RNase) activity and the subsequent splicing of the intron from HAC1u (unspliced) mRNA. Spliced (HAC1s) mRNA codes for the Hac1 protein, which activates the UPR target genes. During ER stress, Ire1 promotes the activation of HOG MAP kinase pathway (indicated by dotted arrow). Subsequently, adaptation to ER stress is allowed, when Ssk1-mediated activation of Hog1 MAP kinase attenuates the activity of Ire1 (indicated by dotted blunt line). The attenuation of Ire1 activity could be due to the influence of Hog1, directly or indirectly, on the dephosphorylation of Ire1, which in turn regulates the RNase activity-mediated processing of HAC1u mRNA. As the UPR is terminated, the amplitude of the signal through the HOG pathway decreases and the stress response is fully terminated. Consequentially, the concerted action of the UPR and HOG MAPK pathways facilitate adaptation to ER stress, and guides the recovery of C. albicans from ER stress.
